Pathway figure: Enzymatic metabolism of polyunsaturated fatty acid can generate bioactive lipids that induce inflammation, tumorigenesis, and thrombosis, while also generating mediators with anti-tumorigenic, pro-resolution properties
Paper: Eicosanoid pathway in colorectal cancer: Recent updates. Sinem Tuncer, et al. World J Gastroenterol. 2015 Nov 7;21(41):11748-11766. PMC4631974, F1

Caption: Enzymatic metabolism of polyunsaturated fatty acid can generate bioactive lipids that induce inflammation, tumorigenesis, and thrombosis, while also generating mediators with anti-tumorigenic, pro-resolution properties. In the pro-tumorigenic arm, arachidonic acid (AA) is metabolized via the cyclooxygenase (COX) pathway to generate prostaglandins (PGE2, PGI2) and thromboxanes (TxA2). Lipoxygenase (LOX) enzymes convert AA to hydroxyeicosatetraenoic acids (HETEs), which are active on their own, or can be further converted to leukotrienes (LTs). In the anti-tumorigenic, pro-resolution arm, metabolism of AA through 15-LOX1/2 or acetyl salicylic acid (ASA) acetylated COX-2 generates intermediates that can be converted to lipoxins (Lxs) through the transcellular activity of other LOXs (5- or 12-LOX). Conversion of linoleic acid (LA) to 13(S)-HODE may produce anti-inflammatory effects mediated through activation of PPARγ. The fish oils eicosapentaenoic acid (EPA) and docosahexaenoic acid (DHA) may be converted by acetylated COX-2 to pro-resolution mediators E- and D- series resolvins (Rvs), respectively. PUFA: Polyunsaturated fatty acid.
